# HcpR regulon

Organism: Desulfovibrio magneticus RS-1
Source: RegPrecise 3
Regulator type: Transcription factor
Size: 8 genes in 4 operons
Method: comparative genomics reconstruction; positions are relative to the first gene's start codon

Regulated operons:
Operon hcp-frdX-DMR_35390
  Site: TTTTGACTTAGGTCAAAC at -94 (score 5.8)
  hcp (DMR_35370): Hydroxylamine reductase (EC 1.7.-.-)
  frdX (DMR_35380): 4Fe-4S ferredoxin iron-sulfur binding domain protein
  DMR_35390: Cupin 2 conserved barrel domain protein
Operon DMR_35330-DMR_35340
  Site: GCTTGACGTAAGTCAAGG at -93 (score 5.3)
  DMR_35330: nitrite and sulphite reductase 4Fe-4S region
  DMR_35340: 4Fe-4S ferredoxin iron-sulfur binding domain protein
Operon DMR_12610-DMR_12600
  Site: ATTTGACTTAGGTCATGT at -64 (score 5)
  DMR_12610: hypothetical protein
  DMR_12600: HPP family protein
Operon hcpR
  Site: CCTTGACTTACGTCAAGC at -41 (score 5.3)
  hcpR (DMR_35320): Nitric oxide-resposive transcriptional regulator HcpR, Crp family

Biological process: Nitrosative stress response
Effector: Nitric oxide
Regulator family: CRP
Regulator locus tag: DMR_35320
Regulog: HcpR - Desulfovibrionales
